# Pcdhb13
Organism: Mus musculus

Ligands in cell-cell communication lists:
1. Pcdhb13: listed by CellChatDB v2, ConnectomeDB2025; PCDH signalling; cell-cell contact; PMID 35253643, 32694982, 25171406